Organism: Methylobacterium sp. (strain 4-46)

Sub-pathway: biuret from cyanurate
Step 1 of 1: Cyanuric acid amidohydrolase, gene M446_3816, UniProt B0UET5, EC 3.5.2.15
  cyanurate + H2O = 1-carboxybiuret + H(+) [RHEA:70363] PMID:22730121
  Regulation: Inhibited by barbituric acid.
  Evidence for the pathway: by sequence model

Pathway: atrazine degradation (xenobiotic degradation) in Methylobacterium sp. (strain 4-46).
